Chrysin (cpd06918) in ModelSEED biochemistry

formula C15H9O4, charge -1, mass 254.0; SMILES O=c1cc(-c2ccccc2)oc2cc([O-])cc(O)c12; InChIKey RTIXKCRFFJGDFG-UHFFFAOYSA-M

Synonyms: 5,7-Dihydroxyflavone; 5,7-dihydroxyflavone

KEGG C10028; MetaCyc CPD-8184

Formed in:
- O2 + 2-Oxoglutarate + Pinocembrin => H2O + CO2 + Succinate + H+ + Chrysin (rxn07870, EC 1.14.11.22)
Consumed in:
- NADPH + O2 + H+ + Chrysin => H2O + NADP + Baicalein (rxn41649)